MTX1: innate immunity interactions
Curated in InnateDB. Organism: Homo sapiens.

- NR3C1 physically associates with MTX1 mRNA (physical association; MTX1 RNA). anti bait coimmunoprecipitation, epithelial cell, bronchial epithelial cell line, PMID 21148795